Relations of Homo sapiens TTC14 in Comparative Toxicogenomics Database, through Pathway Commons
Gene-to-gene relations here were derived automatically, often by joining two papers through a shared chemical. They need not mean that one gene acts on the other.

TTC14 has its expression controlled by INS [PMID 28628672]; PIK3CA [PMID 20453058].
TTC14 is affected by 2-methylcholine [PMID 21179406]; 3-isobutyl-1-methyl-7H-xanthine [PMID 28628672]; N(alpha)-methyl-L-tryptophan [PMID 31054353]; acrylamide [PMID 32763439]; aristolochic acid A [PMID 33212167]; benzo[a]pyrene [PMID 27901495]; benzo[a]pyrene diol epoxide I [PMID 20018196]; bisphenol A [PMID 21786754, 25181051, 28628672, 30903817]; caffeine [PMID 35688186]; cyclosporin A [PMID 21632981, 25562108, 27989131]; dexamethasone [PMID 28628672]; dicrotophos [PMID 28302478]; doxorubicin [PMID 29803840]; hydroquinone [PMID 31256213]; indometacin [PMID 28628672]; methyl methanesulfonate [PMID 23649840, 26011545]; palbociclib [PMID 22869556]; paracetamol [PMID 21420995]; quercetin [PMID 21632981]; temozolomide [PMID 31758290]; valproic acid [PMID 23179753, 29154799].